Organism: Homo sapiens
EC: 2.7.11.1
Location: Nucleus; Nucleus; PML body
General function: Involved in binding
Specific function: Serine/threonine protein kinase which activates checkpoint signaling upon genotoxic stresses such as ionizing radiation (IR), ultraviolet light (UV), or DNA replication stalling, thereby acting as a DNA damage sensor. Recognizes the substrate consensus sequence [ST]-Q. Phosphorylates BRCA1, CHEK1, MCM2, RAD17, RPA2, SMC1 and TP53/p53, which collectively inhibit DNA replication and mitosis and promote DNA repair, recombination and apoptosis. Phosphorylates 'Ser-139' of histone variant H2AX/H2AFX at sites of DNA damage, thereby regulating DNA damage response mechanism. Required for FANCD2 ubiquitination. Critical for maintenance of fragile site stability and efficient regulation of centrosome duplication
Domains: PI3_PI4_kinase (PF00454), FAT (PF02259), FATC (PF02260), UME (PF08064)

## Associated metabolites
Manganese; Adenosine triphosphate; ADP

## Gene Ontology
Function: catalytic activity; protein serine/threonine kinase activity; protein kinase activity; binding; transferase activity; transferase activity, transferring phosphorus-containing groups; kinase activity; phosphotransferase activity, alcohol group as acceptor

## References
PMID 18669648, PMID 18691976, PMID 17924679, PMID 17344846, PMID 9766667, PMID 11418864, PMID 15680327, PMID 18283122, PMID 20427287, PMID 8978690, PMID 8610130, PMID 11470508, PMID 8843195, PMID 9427750, PMID 9636169, PMID 10545197, PMID 9925639, PMID 10608806, PMID 10597277, PMID 10859164, PMID 11114888, PMID 11673449, PMID 11721054, PMID 12526805, PMID 11865061, PMID 12011431, PMID 12814551, PMID 12766152, PMID 14657349, PMID 12791985, PMID 15050919, PMID 14742437, PMID 14871897, PMID 15314022, PMID 15496423, PMID 14729973, PMID 15210935, PMID 15758953, PMID 12640452

Protein: Serine/threonine-protein kinase ATR (gene ATR, UniProt Q13535, HMDBP01308, locus 3q22-q24); also called Ataxia telangiectasia and Rad3-related protein, FRAP-related protein 1